friedelin
Mus musculus, Comparative Toxicogenomics Database, MeSH C060796

Interactions in context:
- friedelin inhibits the reaction [Ethanol results in increased expression of CASP3 protein] (PMID 37939858)
- friedelin inhibits the reaction [Ethanol results in increased expression of PARP1 protein] (PMID 37939858)
- friedelin inhibits the reaction [Ethanol results in increased expression of RELA protein] (PMID 37939858)
